Reaction: UDP + an N,N'-diacetylchitobiosyl-diphospho-di-trans,poly-cis-dolichol = UDP-N-acetyl-alpha-D-glucosamine + an N-acetyl-alpha-D-glucosaminyl-diphospho-di-trans,poly-cis-dolichol
Not balanced or not checked.

The same reaction in each source database:
- Rhea: an N-acetyl-alpha-D-glucosaminyl-diphospho-di-trans,poly-cis-dolichol + UDP-N-acetyl-alpha-D-glucosamine = an N,N'-diacetylchitobiosyl-diphospho-di-trans,poly-cis-dolichol + UDP + H(+)

Names: N-acetylglucosaminyldiphosphodolichol N-acetylglucosaminyltransferase
EC numbers: 2.4.1.141 (N-acetylglucosaminyldiphosphodolichol N-acetylglucosaminyltransferase)
Source identifiers: Rhea 23380
MetaNetX MNXR166269
